MNXR179744: expressed protein

Reaction: Dolichyl beta-D-glucosyl phosphate + G10599 = dolichyl phosphate + glycan G00008
Not balanced or not checked.
EC numbers: 2.4.1.-

The same reaction in each source database:
- ModelSEED rxn31308 (expressed protein; R_R06264_c): Dolichyl beta-D-glucosyl phosphate + G10599 = Dolichyl phosphate + G00008
